Pathway figure: Meso-2,3-BD biosynthetic pathway in B
Paper: Metabolic engineering of Bacillus subtilis for chiral pure meso-2,3-butanediol production. Jing Fu, et al. Biotechnol Biofuels. 2016;9:90. PMC4837526, F1

Caption: The meso-2,3-BD biosynthetic pathway in B. subtilis. Enzymes overexpressed or introduced are underlined and depicted in green, and those interrupted are shown in red with a cross. Expanded names of enzymes and their coding genes: ALS acetolactate synthase, alsS; ALD acetolactate decarboxylase, alsD; ACK acetate kinase, ack; ALDH acetaldehyde dehydrogenase, adh; ADH alcohol dehydrogenase, ack; LDH lactate dehydrogenase, ldh; PDH pyruvate dehydrogenase, pdhABCD; PTA phosphotransacetylase, pta; PYC pyruvate carboxylase; E1, d-(−)-butanediol dehydrogenase (EC 1.1.1.4), bdhA; E2, L-(+)-butanediol dehydrogenase (EC 1.1.1.76), budC
